enabled by ARP7 Scer
Organism: Saccharomyces cerevisiae S288C
Type: Gene Ontology causal activity model
Gene products: ARP7

Activities:
1. activity of ARP7 [no data found: GO_REF:0000015]